N-(2-aminoethyl)-5-chloroisoquinoline-8-sulfonamide
Homo sapiens, Comparative Toxicogenomics Database, MeSH C058815

N-(2-aminoethyl)-5-chloroisoquinoline-8-sulfonamide results in increased expression of protein:
- TNFRSF10A, TNFRSF10B (PMID 15520213)

N-(2-aminoethyl)-5-chloroisoquinoline-8-sulfonamide results in decreased activity of protein:
- CSNK1A1 (PMID 15520213)

Interactions in context:
- N-(2-aminoethyl)-5-chloroisoquinoline-8-sulfonamide promotes the reaction [TNFSF10 protein results in increased expression of BIRC2 protein] (PMID 15520213)
- N-(2-aminoethyl)-5-chloroisoquinoline-8-sulfonamide affects the localization of and results in increased cleavage of and results in increased activity of CASP8 protein (PMID 15520213)
- N-(2-aminoethyl)-5-chloroisoquinoline-8-sulfonamide promotes the reaction [TNFSF10 protein results in increased expression of XIAP protein] (PMID 15520213)
